dbl (ZFIN:ZDB-GENE-070117-2026)
GO-CAM causal activity model. Organism: Danio rerio.

Annotated activities:
- ZDB-GENE-070117-2026 acts causally upstream of or within Notch signaling pathway [mutant phenotype: PMID 17287248]
- ZDB-GENE-070117-2026 acts causally upstream of or within pronephros development [mutant phenotype: PMID 17287248]